4-Tolylcarbinol (cpd04137) in ModelSEED biochemistry

formula C8H10O, charge 0, mass 122.0; SMILES Cc1ccc(CO)cc1; InChIKey KMTDMTZBNYGUNX-UHFFFAOYSA-N

Synonyms: (4-methylphenyl)methanol; 4-(Hydroxymethyl)toluene; 4-(hydroxymethyl)toluene; 4-Methylbenzyl alcohol; 4-methyl-benzenemethanol; 4-methylbenzyl alcohol; p-methylbenzyl alcohol; p-tolylcarbinol

KEGG C06757; MetaCyc 4-METHYLBENZYL-ALCOHOL; ChEBI 1895; BiGG 4mbzalc

Formed in:
- NADH + O2 + H+ + p-Xylene => H2O + NAD + 4-Tolylcarbinol (rxn03600, EC 1.14.15.-)
- O2 + p-Xylene + Reduced rubredoxin <=> H2O + 4-Tolylcarbinol + Oxidized rubredoxin (rxn06923, EC 1.14.15.-)
- O2 + 2 H+ + p-Xylene + 2 Reduced-ferredoxins <=> H2O + 4-Tolylcarbinol + 2 Oxidized-ferredoxins (rxn47781)
- O2 + 2 H+ + p-Xylene + 2 reduced [2Fe-2S]-[ferredoxin] <=> H2O + 4-Tolylcarbinol + 2 oxidized [2Fe-2S]-[ferredoxin] (rxn53179)
Consumed in:
- NAD + 4-Tolylcarbinol <=> NADH + H+ + p-Tolualdehyde (rxn03594, EC 1.1.1.90)